Protein complexes predicted from mass spectrometry experiments, hu.MAP 3.0, confidence level 5 of 6 (1 is the highest)
Organism: Homo sapiens

Complex 10152.1: SLC22A23, TMEM266, HM13
Complex 10153.1: HACL2, TMEM131L, ACSL3, PFKM, TYK2, PCID2, DHRS13, METTL13, INTS12, GBA2
Complex 10154.1: DNAI3, NGEF, GORASP1
Complex 10155.1: PKD2, CNGA4, PKD2L2
Complex 10156.1: ATMIN, BCL2L11, DNAL4, DYNLL1, KCNJ10, TP53BP1, MORC3, STOX1, ZNF710, DYNLL2, ZNF608
Complex 10157.1: GXYLT2, GAL, GALP, MGAT4C, B4GALT6
Complex 10158.1: GPC4, FGF1, GPC1, TGFBR3, CEACAM7, CAMKV, HBEGF, JCAD
Complex 10159.1: PTPN9, MTM1, TRIML2
Complex 10160.1: FCN3, CCKBR, KIRREL1
Complex 10161.1: ARHGAP25, MTMR8, MTMR9, MTMR7, MTMR6
Complex 10162.1: CBX4, CBX7, CSNK2A2, P35226, PCGF2, CSNK2B, CSNK2A1, PHC1, RING1, CBX2, PCGF3, BCORL1, SFMBT2, BCOR, RNF111, PCGF5, PHC2, YAF2, RYBP, PHC3, BHLHE23, KDM2B, MORC4, AUTS2, USP7, SCMH1, RNF2, PCGF1, HIRIP3, PCGF6, ACTL8, FBRS, CBX8, FBRSL1, PHRF1, SCML1, SCML2
Complex 10163.1: MCAM, CNTN1, LAMA4
Complex 10164.1: PHGDH, EPN2, CRTC2, CRTC3, PKP2, EPN3, EPN1, NUMBL
Complex 10165.1: UNC119B, PDE9A, SPDEF, PRKG2, UNC119, AVPI1, DENND4C, CYS1, FSTL5, RNF34, RSPRY1, MACIR, PSKH2, SIPA1L2, PALD1, LZTS1
Complex 10166.1: SLC2A5, UBE2E1, ROBO3
Complex 10167.1: ARHGAP4, CCDC122, FAM167A, TSGA10, ARHGAP35, NYNRIN
Complex 10168.1: LRRC55, SLC38A12, CHODL
Complex 10169.1: NHERF1, TSFM, CLPP, PPA2
Complex 10170.1: FGF19, VIP, CHGA, GDNF, XPNPEP3
Complex 10171.1: DHX37, FSAF1, RP9, UTP14A
Complex 10172.1: DOK2, PLCG1, FN3K
Complex 10173.1: KIR2DL1, KIR2DL2, KIR3DL1, FAM114A1
Complex 10174.1: FAM20B, CD27, ASPHD2, SLC25A51, B3GAT2, C1GALT1, ADGRE2
Complex 10175.1: CTDSP2, CTDSPL, MBP, CNEP1R1, CDCA3, GPA33, CTDSP1
Complex 10176.1: NRM, SYNE2, BAZ1A, CAPN6
Complex 10177.1: GJB3, CALHM2, PRND
Complex 10178.1: BCKDK, CRAT, CBR4, MYL10
Complex 10179.1: TBC1D4, ELFN1, ELFN2, TBC1D1
Complex 10180.1: PLEKHG5, GNB3, GNG2, GNGT1, KCTD12
Complex 10181.1: DSTYK, DNAJC10, LTBP3, FBLN5, EGFL7, PTRH2
Complex 10182.1: PCBP2, MOCOS, WRAP53
Complex 10183.1: ZNF275, H2AB1, P0C5Z0, P31941, ZNF335
Complex 10184.1: ENPP7, OIT3, EPDR1
Complex 10185.1: O14598, IFIT5, NTMT1
Complex 10186.1: REG1A, REG1B, NAA20, NAA25
Complex 10187.1: PNLIP, PNLIPRP2, ZNF787
Complex 10188.1: ARPC4-TTLL3, INSL3, MTERF4, ZNF547, TTLL3
Complex 10189.1: H1-1, TRIM71, NGDN, ZNF70
Complex 10190.1: PACS1, PACS2, LEAP2, LRRC46, SLC35A4, WDR37
Complex 10191.1: APOB, IFITM1, TMEM128, TMEM208, ZDHHC11
